iEcDH1_1363: Pentose phosphate pathway
Organism: Escherichia coli DH1
12 reactions and 14 genes.
The model file names no subsystems; reactions are grouped by the subsystem or pathway that their identifiers have in BiGG, VMH, KEGG or MetaCyc, so a group may be only a fragment of its pathway.

1. Glucose 6-phosphate dehydrogenase (G6PDH2r), EC 1.1.1.363, 1.1.1.49
   D-Glucose 6-phosphate + Nicotinamide adenine dinucleotide phosphate <-> 6-phospho-D-glucono-1,5-lactone + H+ + Nicotinamide adenine dinucleotide phosphate - reduced  (cytosol)
   Genes: EcDH1_1789

2. 6-phosphogluconolactonase (PGL), EC 3.1.1.31
   6-phospho-D-glucono-1,5-lactone + H2O -> 6-Phospho-D-gluconate + H+  (cytosol)
   Genes: EcDH1_2875

3. 6-phosphogluconate dehydratase (EDD), EC 4.2.1.12
   6-Phospho-D-gluconate -> 2-Dehydro-3-deoxy-D-gluconate 6-phosphate + H2O  (cytosol)
   Genes: EcDH1_1790

4. 2-dehydro-3-deoxy-phosphogluconate aldolase (EDA), EC 4.1.2.14, 4.1.2.55
   2-Dehydro-3-deoxy-D-gluconate 6-phosphate -> Glyceraldehyde 3-phosphate + Pyruvate  (cytosol)
   Genes: EcDH1_1791

5. Transaldolase (TALA), EC 2.2.1.2
   Glyceraldehyde 3-phosphate + Sedoheptulose 7-phosphate <-> D-Erythrose 4-phosphate + D-Fructose 6-phosphate  (cytosol)
   Genes: EcDH1_1206 or EcDH1_3588

6. Sedoheptulose 1,7-bisphosphate D-glyceraldehyde-3-phosphate-lyase (FBA3), EC 4.1.2.13
   Sedoheptulose 1,7-bisphosphate <-> Dihydroxyacetone phosphate + D-Erythrose 4-phosphate  (cytosol)
   Genes: EcDH1_0768

7. Transketolase (TKT2), EC 2.2.1.1
   D-Erythrose 4-phosphate + D-Xylulose 5-phosphate <-> D-Fructose 6-phosphate + Glyceraldehyde 3-phosphate  (cytosol)
   Genes: EcDH1_1205

8. Transketolase (TKT1), EC 2.2.1.1
   Alpha-D-Ribose 5-phosphate + D-Xylulose 5-phosphate <-> Glyceraldehyde 3-phosphate + Sedoheptulose 7-phosphate  (cytosol)
   Genes: EcDH1_1205

9. Phosphofructokinase (s7p) (PFK_3), EC 2.7.1.11
   ATP + Sedoheptulose 7-phosphate -> ADP + H+ + Sedoheptulose 1,7-bisphosphate  (cytosol)
   Genes: EcDH1_4069

10. Phosphogluconate dehydrogenase (GND), EC 1.1.1.44, 1.1.1.351
   6-Phospho-D-gluconate + Nicotinamide adenine dinucleotide phosphate -> CO2 + Nicotinamide adenine dinucleotide phosphate - reduced + D-Ribulose 5-phosphate  (cytosol)
   Genes: EcDH1_1628

11. Ribulose 5-phosphate 3-epimerase (RPE), EC 5.1.3.1
   D-Ribulose 5-phosphate <-> D-Xylulose 5-phosphate  (cytosol)
   Genes: EcDH1_3699 or EcDH1_0327

12. Ribose-5-phosphate isomerase (RPI), EC 5.3.1.6
   Alpha-D-Ribose 5-phosphate <-> D-Ribulose 5-phosphate  (cytosol)
   Genes: EcDH1_0779 or EcDH1_3901